histidine--tRNA ligase
Rhea reaction RHEA:17313 (part 3 of 3)

- Pseudomonas syringae pv. syringae (strain B728a): hisS, Histidine--tRNA ligase (Q4ZX22; by sequence model)
- Pseudomonas syringae pv. tomato (strain ATCC BAA-871 / DC3000): hisS, Histidine--tRNA ligase (Q886Y9; by sequence model)
- Pseudothermotoga lettingae (strain ATCC BAA-301 / DSM 14385 / NBRC 107922 / TMO) (Thermotoga lettingae): hisS, Histidine--tRNA ligase (A8F593; by sequence model)
- Psychrobacter arcticus (strain DSM 17307 / VKM B-2377 / 273-4): hisS, Histidine--tRNA ligase (Q4FTW6; by sequence model)
- Psychrobacter cryohalolentis (strain ATCC BAA-1226 / DSM 17306 / VKM B-2378 / K5): hisS, Histidine--tRNA ligase (Q1QD17; by sequence model)
- Psychrobacter sp. (strain PRwf-1): hisS, Histidine--tRNA ligase (A5WGQ0; by sequence model)
- Pyrobaculum aerophilum (strain ATCC 51768 / DSM 7523 / JCM 9630 / CIP 104966 / NBRC 100827 / IM2): hisS, Histidine--tRNA ligase (Q8ZWZ1; by sequence model)
- Pyrobaculum arsenaticum (strain DSM 13514 / JCM 11321 / PZ6): hisS, Histidine--tRNA ligase (A4WIN2; by sequence model)
- Pyrobaculum calidifontis (strain DSM 21063 / JCM 11548 / VA1): hisS, Histidine--tRNA ligase (A3MTI8; by sequence model)
- Pyrobaculum islandicum (strain DSM 4184 / JCM 9189 / GEO3): hisS, Histidine--tRNA ligase (A1RUZ2; by sequence model)
- Pyrobaculum neutrophilum (strain DSM 2338 / JCM 9278 / NBRC 100436 / V24Sta) (Thermoproteus neutrophilus): hisS, Histidine--tRNA ligase (B1YCS2; by sequence model)
- Pyrococcus abyssi (strain GE5 / Orsay): hisS, Histidine--tRNA ligase (Q9UY31)
- Pyrococcus furiosus (strain ATCC 43587 / DSM 3638 / JCM 8422 / Vc1): hisS, Histidine--tRNA ligase (Q8U431; by sequence model)
- Pyrococcus horikoshii (strain ATCC 700860 / DSM 12428 / JCM 9974 / NBRC 100139 / OT-3): hisS, Histidine--tRNA ligase (O58028)
- Pyropia yezoensis (Susabi-nori) (Porphyra yezoensis): hisS, Histidine--tRNA ligase, chloroplastic (Q1XDD9; by sequence model)
- Ralstonia nicotianae (strain ATCC BAA-1114 / GMI1000) (Ralstonia solanacearum): hisS, Histidine--tRNA ligase (Q8Y029; by sequence model)
- Rhizobium johnstonii (strain DSM 114642 / LMG 32736 / 3841) (Rhizobium leguminosarum bv. viciae): hisS, Histidine--tRNA ligase (Q1MKY0; by sequence model)
- Rhizobium leguminosarum bv. trifolii (strain WSM2304): hisS, Histidine--tRNA ligase (B5ZRD0; by sequence model)
- Rhizobium meliloti (strain 1021) (Ensifer meliloti) (Sinorhizobium meliloti): hisS, Histidine--tRNA ligase (Q92RR7)
- Rhizobium rhizogenes (strain K84 / ATCC BAA-868) (Agrobacterium radiobacter): hisS, Histidine--tRNA ligase (B9J9Y1; by sequence model)
- Rhodococcus erythropolis (strain PR4 / NBRC 100887): hisS, Histidine--tRNA ligase (C0ZZ58; by sequence model)
- Rhodococcus jostii (strain RHA1): hisS, Histidine--tRNA ligase (Q0S1B6; by sequence model)
- Rhodococcus opacus (strain B4): hisS, Histidine--tRNA ligase (C1B4E1; by sequence model)
- Rhodopirellula baltica (strain DSM 10527 / NCIMB 13988 / SH1): hisS, Histidine--tRNA ligase (Q7UZ20; by sequence model)
- Rhodopseudomonas palustris (strain ATCC BAA-98 / CGA009): hisS, Histidine--tRNA ligase (P60919; by sequence model)
- Rhodopseudomonas palustris (strain BisB18): hisS, Histidine--tRNA ligase (Q21AX3; by sequence model)
- Rhodopseudomonas palustris (strain TIE-1): hisS, Histidine--tRNA ligase (B3QII5; by sequence model)
- Rhodospirillum rubrum (strain ATCC 11170 / ATH 1.1.1 / DSM 467 / LMG 4362 / NCIMB 8255 / S1): hisS, Histidine--tRNA ligase (Q2RWE3; by sequence model)
- Rickettsia africae (strain ESF-5): hisS, Histidine--tRNA ligase (C3PN13; by sequence model)
- Rickettsia akari (strain Hartford): hisS, Histidine--tRNA ligase (A8GMY5; by sequence model)
- Rickettsia bellii (strain OSU 85-389): hisS, Histidine--tRNA ligase (A8GVU9; by sequence model)
- Rickettsia bellii (strain RML369-C): hisS, Histidine--tRNA ligase (Q1RJ50; by sequence model)
- Rickettsia canadensis (strain McKiel): hisS, Histidine--tRNA ligase (A8EZE6; by sequence model)
- Rickettsia conorii (strain ATCC VR-613 / Malish 7): hisS, Histidine--tRNA ligase (Q92IK8; by sequence model)
- Rickettsia felis (strain ATCC VR-1525 / URRWXCal2) (Rickettsia azadi): hisS, Histidine--tRNA ligase (Q4UM71; by sequence model)
- Rickettsia peacockii (strain Rustic): hisS, Histidine--tRNA ligase (C4K1W2; by sequence model)
- Rickettsia prowazekii (strain Madrid E): hisS, Histidine--tRNA ligase (Q9ZDL9)
- Rickettsia rickettsii (strain Iowa): hisS, Histidine--tRNA ligase (B0BWZ9; by sequence model)
- Rickettsia typhi (strain ATCC VR-144 / Wilmington): hisS, Histidine--tRNA ligase (Q68X64; by sequence model)
- Rippkaea orientalis (strain PCC 8801 / RF-1) (Cyanothece sp. (strain PCC 8801)): hisS, Histidine--tRNA ligase (B7K2B6; by sequence model)
- Roseobacter denitrificans (strain ATCC 33942 / OCh 114) (Erythrobacter sp. (strain OCh 114)) (Roseobacter denitrificans): hisS, Histidine--tRNA ligase (Q160T4; by sequence model)
- Rubrobacter xylanophilus (strain DSM 9941 / JCM 11954 / NBRC 16129 / PRD-1): hisS, Histidine--tRNA ligase (Q1AWC4; by sequence model)
- Ruegeria pomeroyi (strain ATCC 700808 / DSM 15171 / DSS-3) (Silicibacter pomeroyi): hisS, Histidine--tRNA ligase (Q5LVN3; by sequence model)
- Ruegeria sp. (strain TM1040) (Silicibacter sp.): hisS, Histidine--tRNA ligase (Q1GJD0; by sequence model)
- Ruthia magnifica subsp. Calyptogena magnifica: hisS, Histidine--tRNA ligase (A1AWV6; by sequence model)
- Saccharolobus islandicus (strain L.S.2.15 / Lassen #1) (Sulfolobus islandicus): hisS, Histidine--tRNA ligase (C3MRE4; by sequence model)
- Saccharolobus islandicus (strain M.14.25 / Kamchatka #1) (Sulfolobus islandicus): hisS, Histidine--tRNA ligase (C3MY40; by sequence model)
- Saccharolobus islandicus (strain M.16.27) (Sulfolobus islandicus): hisS, Histidine--tRNA ligase (C3MZH9; by sequence model)
- Saccharolobus islandicus (strain M.16.4 / Kamchatka #3) (Sulfolobus islandicus): hisS, Histidine--tRNA ligase (C4KIQ9; by sequence model)
- Saccharolobus islandicus (strain Y.G.57.14 / Yellowstone #1) (Sulfolobus islandicus): hisS, Histidine--tRNA ligase (C3N7K1; by sequence model)
- Saccharolobus islandicus (strain Y.N.15.51 / Yellowstone #2) (Sulfolobus islandicus): hisS, Histidine--tRNA ligase (C3NFX3; by sequence model)
- Saccharolobus shibatae (strain ATCC 51178 / DSM 5389 / JCM 8931 / NBRC 15437 / B12) (Sulfolobus shibatae): hisS, Histidine--tRNA ligase (P46220; by sequence model)
- Saccharolobus solfataricus (strain ATCC 35092 / DSM 1617 / JCM 11322 / P2) (Sulfolobus solfataricus): hisS, Histidine--tRNA ligase (Q980L3; by sequence model)
- Saccharomyces cerevisiae (strain ATCC 204508 / S288c) (Baker's yeast): HTS1, Histidine--tRNA ligase, mitochondrial (P07263)
- Saccharopolyspora erythraea (strain ATCC 11635 / DSM 40517 / JCM 4748 / NBRC 13426 / NCIMB 8594 / NRRL 2338): hisS, Histidine--tRNA ligase (A4FBB7; by sequence model)
- Salmonella agona (strain SL483): hisS, Histidine--tRNA ligase (B5F197; by sequence model)
- Salmonella arizonae (strain ATCC BAA-731 / CDC346-86 / RSK2980): hisS, Histidine--tRNA ligase (A9MHL6; by sequence model)
- Salmonella choleraesuis (strain SC-B67): hisS, Histidine--tRNA ligase (Q57LI7; by sequence model)
- Salmonella dublin (strain CT_02021853): hisS, Histidine--tRNA ligase (B5FR62; by sequence model)
- Salmonella enteritidis PT4 (strain P125109): hisS, Histidine--tRNA ligase (B5R581; by sequence model)
- Salmonella gallinarum (strain 287/91 / NCTC 13346): hisS, Histidine--tRNA ligase (B5RCZ1; by sequence model)
- Salmonella heidelberg (strain SL476): hisS, Histidine--tRNA ligase (B4TD92; by sequence model)
- Salmonella newport (strain SL254): hisS, Histidine--tRNA ligase (B4T0P8; by sequence model)
- Salmonella paratyphi A (strain AKU_12601): hisS, Histidine--tRNA ligase (B5BAY6; by sequence model)
- Salmonella paratyphi A (strain ATCC 9150 / SARB42): hisS, Histidine--tRNA ligase (Q5PNI1; by sequence model)
- Salmonella paratyphi B (strain ATCC BAA-1250 / SPB7): hisS, Histidine--tRNA ligase (A9N202; by sequence model)
- Salmonella paratyphi C (strain RKS4594): hisS, Histidine--tRNA ligase (C0PYN1; by sequence model)
- Salmonella schwarzengrund (strain CVM19633): hisS, Histidine--tRNA ligase (B4TR94; by sequence model)
- Salmonella typhi: hisS, Histidine--tRNA ligase (Q8Z4P4; by sequence model)
- Salmonella typhimurium (strain LT2 / SGSC1412 / ATCC 700720): hisS, Histidine--tRNA ligase (O52765)
- Schizosaccharomyces pombe (strain 972 / ATCC 24843) (Fission yeast): hts1, Histidine--tRNA ligase, mitochondrial (O43011)
- Serratia proteamaculans (strain 568): hisS, Histidine--tRNA ligase (A8GHW4; by sequence model)
- Shewanella amazonensis (strain ATCC BAA-1098 / SB2B): hisS, Histidine--tRNA ligase (A1S862; by sequence model)
- Shewanella baltica (strain OS155 / ATCC BAA-1091): hisS, Histidine--tRNA ligase (A3D6V8; by sequence model)
- Shewanella baltica (strain OS185): hisS, Histidine--tRNA ligase (A6WQP6; by sequence model)
- Shewanella baltica (strain OS195): hisS, Histidine--tRNA ligase (A9KXK7; by sequence model)
- Shewanella baltica (strain OS223): hisS, Histidine--tRNA ligase (B8E9S8; by sequence model)
- Shewanella denitrificans (strain OS217 / ATCC BAA-1090 / DSM 15013): hisS, Histidine--tRNA ligase (Q12PT3; by sequence model)
- Shewanella frigidimarina (strain NCIMB 400): hisS, Histidine--tRNA ligase (Q085U5; by sequence model)
- Shewanella halifaxensis (strain HAW-EB4): hisS, Histidine--tRNA ligase (B0TLI5; by sequence model)
- Shewanella loihica (strain ATCC BAA-1088 / PV-4): hisS, Histidine--tRNA ligase (A3QCG3; by sequence model)
- Shewanella oneidensis (strain ATCC 700550 / JCM 31522 / CIP 106686 / LMG 19005 / NCIMB 14063 / MR-1): hisS, Histidine--tRNA ligase (Q8EC33; by sequence model)
- Shewanella pealeana (strain ATCC 700345 / ANG-SQ1): hisS, Histidine--tRNA ligase (A8H246; by sequence model)
- Shewanella piezotolerans (strain WP3 / JCM 13877): hisS, Histidine--tRNA ligase (B8CKR2; by sequence model)
- Shewanella putrefaciens (strain CN-32 / ATCC BAA-453): hisS, Histidine--tRNA ligase (A4Y8T9; by sequence model)
- Shewanella sediminis (strain HAW-EB3): hisS, Histidine--tRNA ligase (A8FT71; by sequence model)
- Shewanella sp. (strain ANA-3): hisS, Histidine--tRNA ligase (A0KUJ6; by sequence model)
- Shewanella sp. (strain MR-4): hisS, Histidine--tRNA ligase (Q0HKV8; by sequence model)
- Shewanella sp. (strain MR-7): hisS, Histidine--tRNA ligase (Q0HX56; by sequence model)
- Shewanella sp. (strain W3-18-1): hisS, Histidine--tRNA ligase (A1RHQ4; by sequence model)
- Shewanella woodyi (strain ATCC 51908 / MS32): hisS, Histidine--tRNA ligase (B1KKJ3; by sequence model)
- Shigella boydii serotype 18 (strain CDC 3083-94 / BS512): hisS, Histidine--tRNA ligase (B2TXT9; by sequence model)
- Shigella boydii serotype 4 (strain Sb227): hisS, Histidine--tRNA ligase (Q31XX6; by sequence model)
- Shigella dysenteriae serotype 1 (strain Sd197): hisS, Histidine--tRNA ligase (Q32D48; by sequence model)
- Shigella flexneri: hisS, Histidine--tRNA ligase (Q83K44; by sequence model)
- Shigella sonnei (strain Ss046): hisS, Histidine--tRNA ligase (Q3YZ38; by sequence model)
- Shouchella clausii (strain KSM-K16) (Alkalihalobacillus clausii): hisS2, Histidine--tRNA ligase 2 (Q5WCR7; by sequence model); hisS1, Histidine--tRNA ligase 1 (Q5WHP4; by sequence model)
- Sodalis glossinidius (strain morsitans): hisS, Histidine--tRNA ligase (Q2NS41; by sequence model)
- Solibacter usitatus (strain Ellin6076): hisS, Histidine--tRNA ligase (Q028M4; by sequence model)
- Solidesulfovibrio magneticus (strain ATCC 700980 / DSM 13731 / RS-1) (Desulfovibrio magneticus): hisS, Histidine--tRNA ligase (C4XT36; by sequence model)
- Sorangium cellulosum (strain So ce56) (Polyangium cellulosum (strain So ce56)): hisS, Histidine--tRNA ligase (A9F907; by sequence model)
- Staphylococcus aureus: hisS, Histidine--tRNA ligase (P60911)
- Staphylococcus aureus (strain COL): hisS, Histidine--tRNA ligase (Q5HFD2; by sequence model)
- Staphylococcus aureus (strain JH1): hisS, Histidine--tRNA ligase (A6U299; by sequence model)
- Staphylococcus aureus (strain JH9): hisS, Histidine--tRNA ligase (A5ITF5; by sequence model)
- Staphylococcus aureus (strain MRSA252): hisS, Histidine--tRNA ligase (Q6GG72; by sequence model)
- Staphylococcus aureus (strain MSSA476): hisS, Histidine--tRNA ligase (Q6G8T8; by sequence model)
- Staphylococcus aureus (strain MW2): hisS, Histidine--tRNA ligase (P60912)
- Staphylococcus aureus (strain Mu3 / ATCC 700698): hisS, Histidine--tRNA ligase (A7X345; by sequence model)
- Staphylococcus aureus (strain Mu50 / ATCC 700699): hisS, Histidine--tRNA ligase (P60909)
- Staphylococcus aureus (strain N315): hisS, Histidine--tRNA ligase (P60910)
- Staphylococcus aureus (strain NCTC 8325 / PS 47): hisS, Histidine--tRNA ligase (Q2FXU4; by sequence model)
- Staphylococcus aureus (strain Newman): hisS, Histidine--tRNA ligase (A6QHH3; by sequence model)
- Staphylococcus aureus (strain USA300 / TCH1516): hisS, Histidine--tRNA ligase (A8Z2F8; by sequence model)
- Staphylococcus aureus (strain USA300): hisS, Histidine--tRNA ligase (Q2FG96; by sequence model)
- Staphylococcus aureus (strain bovine RF122 / ET3-1): hisS, Histidine--tRNA ligase (Q2YT99; by sequence model)
- Staphylococcus carnosus (strain TM300): hisS, Histidine--tRNA ligase (B9DNF9; by sequence model)
- Staphylococcus epidermidis (strain ATCC 12228 / FDA PCI 1200): hisS, Histidine--tRNA ligase (Q8CS98; by sequence model)
- Staphylococcus epidermidis (strain ATCC 35984 / DSM 28319 / BCRC 17069 / CCUG 31568 / BM 3577 / RP62A): hisS, Histidine--tRNA ligase (Q5HNS1; by sequence model)
- Staphylococcus haemolyticus (strain JCSC1435): hisS, Histidine--tRNA ligase (Q4L6X6; by sequence model)
- Staphylococcus saprophyticus subsp. saprophyticus (strain ATCC 15305 / DSM 20229 / NCIMB 8711 / NCTC 7292 / S-41): hisS, Histidine--tRNA ligase (Q49Y69; by sequence model)
- Stenotrophomonas maltophilia (strain K279a): hisS, Histidine--tRNA ligase (B2FPL6; by sequence model)
- Stenotrophomonas maltophilia (strain R551-3): hisS, Histidine--tRNA ligase (B4STN3; by sequence model)
- Streptococcus agalactiae serotype III (strain NEM316): hisS, Histidine--tRNA ligase (P67485; by sequence model)
- Streptococcus agalactiae serotype Ia (strain ATCC 27591 / A909 / CDC SS700): hisS, Histidine--tRNA ligase (Q3JYL6; by sequence model)
- Streptococcus agalactiae serotype V (strain ATCC BAA-611 / 2603 V/R): hisS, Histidine--tRNA ligase (P67486; by sequence model)
- Streptococcus dysgalactiae subsp. equisimilis (Streptococcus equisimilis): hisS, Histidine--tRNA ligase (P30053)
- Streptococcus equi subsp. equi (strain 4047): hisS, Histidine--tRNA ligase (C0MB21; by sequence model)
- Streptococcus equi subsp. zooepidemicus (strain H70): hisS, Histidine--tRNA ligase (C0MGD4; by sequence model)
- Streptococcus equi subsp. zooepidemicus (strain MGCS10565): hisS, Histidine--tRNA ligase (B4U0K6; by sequence model)
- Streptococcus gordonii (strain Challis / ATCC 35105 / BCRC 15272 / CH1 / DL1 / V288): hisS, Histidine--tRNA ligase (A8AZV0; by sequence model)
- Streptococcus mutans serotype c (strain ATCC 700610 / UA159): hisS, Histidine--tRNA ligase (Q8CWW2; by sequence model)
- Streptococcus pneumoniae (strain 70585): hisS, Histidine--tRNA ligase (C1CAV1; by sequence model)
- Streptococcus pneumoniae (strain ATCC 700669 / Spain 23F-1): hisS, Histidine--tRNA ligase (B8ZPP6; by sequence model)
- Streptococcus pneumoniae (strain ATCC BAA-255 / R6): hisS, Histidine--tRNA ligase (Q8DN46; by sequence model)
- Streptococcus pneumoniae (strain CGSP14): hisS, Histidine--tRNA ligase (B2IN41; by sequence model)
- Streptococcus pneumoniae (strain Hungary19A-6): hisS, Histidine--tRNA ligase (B1I9T7; by sequence model)
- Streptococcus pneumoniae (strain JJA): hisS, Histidine--tRNA ligase (C1CH52; by sequence model)
- Streptococcus pneumoniae (strain P1031): hisS, Histidine--tRNA ligase (C1CNA0; by sequence model)
- Streptococcus pneumoniae (strain Taiwan19F-14): hisS, Histidine--tRNA ligase (C1CU26; by sequence model)
- Streptococcus pneumoniae serotype 19F (strain G54): hisS, Histidine--tRNA ligase (B5E3C8; by sequence model)
- Streptococcus pneumoniae serotype 2 (strain D39 / NCTC 7466): hisS, Histidine--tRNA ligase (Q04I50; by sequence model)
- Streptococcus pneumoniae serotype 4 (strain ATCC BAA-334 / TIGR4): hisS, Histidine--tRNA ligase (Q97NC9; by sequence model)
- Streptococcus pyogenes serotype M1: hisS, Histidine--tRNA ligase (Q99XK9; by sequence model)
- Streptococcus pyogenes serotype M18 (strain MGAS8232): hisS, Histidine--tRNA ligase (Q8NZ19; by sequence model)
- Streptococcus pyogenes serotype M28 (strain MGAS6180): hisS, Histidine--tRNA ligase (Q48QS7; by sequence model)
- Streptococcus pyogenes serotype M3 (strain ATCC BAA-595 / MGAS315): hisS, Histidine--tRNA ligase (P0DG40; by sequence model)
- Streptococcus pyogenes serotype M3 (strain SSI-1): hisS, Histidine--tRNA ligase (P0DG41; by sequence model)
- Streptococcus pyogenes serotype M49 (strain NZ131): hisS, Histidine--tRNA ligase (B5XJ83; by sequence model)
- Streptococcus pyogenes serotype M5 (strain Manfredo): hisS, Histidine--tRNA ligase (A2RGY1; by sequence model)
- Streptococcus pyogenes serotype M6 (strain ATCC BAA-946 / MGAS10394): hisS, Histidine--tRNA ligase (Q5X9E5; by sequence model)
- Streptococcus sanguinis (strain SK36): hisS, Histidine--tRNA ligase (A3CR40; by sequence model)
- Streptococcus suis (strain 05ZYH33): hisS, Histidine--tRNA ligase (A4VT07; by sequence model)
- Streptococcus suis (strain 98HAH33): hisS, Histidine--tRNA ligase (A4VZ92; by sequence model)
- Streptococcus thermophilus (strain ATCC BAA-250 / LMG 18311): hisS, Histidine--tRNA ligase (Q5M281; by sequence model)
- Streptococcus thermophilus (strain ATCC BAA-491 / LMD-9): hisS, Histidine--tRNA ligase (Q03IB2; by sequence model)
- Streptococcus thermophilus (strain CNRZ 1066): hisS, Histidine--tRNA ligase (Q5LXM9; by sequence model)
- Streptococcus uberis (strain ATCC BAA-854 / 0140J): hisS, Histidine--tRNA ligase (B9DW81; by sequence model)
- Streptomyces avermitilis (strain ATCC 31267 / DSM 46492 / JCM 5070 / NBRC 14893 / NCIMB 12804 / NRRL 8165 / MA-4680): hisS, Histidine--tRNA ligase (Q827T0; by sequence model)
- Streptomyces coelicolor (strain ATCC BAA-471 / A3(2) / M145): hisS, Histidine--tRNA ligase (Q9KXP2; by sequence model)
- Streptomyces griseus subsp. griseus (strain JCM 4626 / CBS 651.72 / NBRC 13350 / KCC S-0626 / ISP 5235): hisS, Histidine--tRNA ligase (B1W3H3; by sequence model)
- Stutzerimonas stutzeri (strain A1501) (Pseudomonas stutzeri): hisS, Histidine--tRNA ligase (A4VNX0; by sequence model)
- Sulfolobus acidocaldarius (strain ATCC 33909 / DSM 639 / JCM 8929 / NBRC 15157 / NCIMB 11770): hisS, Histidine--tRNA ligase (Q4JAY2; by sequence model)
- Sulfurimonas denitrificans (strain ATCC 33889 / DSM 1251) (Thiomicrospira denitrificans (strain ATCC 33889 / DSM 1251)): hisS, Histidine--tRNA ligase (Q30RH3; by sequence model)
- Sulfurisphaera tokodaii (strain DSM 16993 / JCM 10545 / NBRC 100140 / 7) (Sulfolobus tokodaii): hisS, Histidine--tRNA ligase (Q975U9; by sequence model)
- Sulfurovum sp. (strain NBC37-1): hisS, Histidine--tRNA ligase (A6Q9Z9; by sequence model)
- Symbiobacterium thermophilum (strain DSM 24528 / JCM 14929 / IAM 14863 / T): hisS, Histidine--tRNA ligase (Q67LN9; by sequence model)
- Synechococcus elongatus (strain ATCC 33912 / PCC 7942 / FACHB-805) (Anacystis nidulans R2): hisS, Histidine--tRNA ligase (Q31KX6; by sequence model)
- Synechococcus sp. (strain ATCC 27144 / PCC 6301 / SAUG 1402/1) (Anacystis nidulans): hisS, Histidine--tRNA ligase (Q5N0Z5; by sequence model)
- Synechococcus sp. (strain CC9311): hisS, Histidine--tRNA ligase (Q0IDK4; by sequence model)
- Synechococcus sp. (strain CC9902): hisS, Histidine--tRNA ligase (Q3B0D3; by sequence model)
- Synechococcus sp. (strain JA-3-3Ab) (Cyanobacteria bacterium Yellowstone A-Prime): hisS, Histidine--tRNA ligase (Q2JRX6; by sequence model)
- Synechococcus sp. (strain RCC307): hisS, Histidine--tRNA ligase (A5GQA2; by sequence model)
- Synechococcus sp. (strain WH7803): hisS, Histidine--tRNA ligase (A5GIA4; by sequence model)
- Synechocystis sp. (strain ATCC 27184 / PCC 6803 / Kazusa): hisS, Histidine--tRNA ligase (Q55653)
- Syntrophomonas wolfei subsp. wolfei (strain DSM 2245B / Goettingen): hisS, Histidine--tRNA ligase (Q0AYS2; by sequence model)
- Syntrophotalea carbinolica (strain DSM 2380 / NBRC 103641 / GraBd1) (Pelobacter carbinolicus): hisS, Histidine--tRNA ligase (Q3A5R6; by sequence model)
- Takifugu rubripes (Japanese pufferfish) (Fugu rubripes): hars1, Histidine--tRNA ligase, cytoplasmic (P70076; by similarity)
- Thermoanaerobacter pseudethanolicus (strain ATCC 33223 / 39E) (Clostridium thermohydrosulfuricum): hisS, Histidine--tRNA ligase (B0K977; by sequence model)
- Thermoanaerobacter sp. (strain X514): hisS, Histidine--tRNA ligase (B0K0N4; by sequence model)
- Thermobifida fusca (strain YX): hisS, Histidine--tRNA ligase (Q47RX0)
- Thermococcus kodakarensis (strain ATCC BAA-918 / JCM 12380 / KOD1) (Pyrococcus kodakaraensis (strain KOD1)): hisS, Histidine--tRNA ligase (Q5JIM2; by sequence model)
- Thermodesulfovibrio yellowstonii (strain ATCC 51303 / DSM 11347 / YP87): hisS, Histidine--tRNA ligase (B5YHK1; by sequence model)
- Thermoplasma acidophilum (strain ATCC 25905 / DSM 1728 / JCM 9062 / NBRC 15155 / AMRC-C165): hisS, Histidine--tRNA ligase (Q9HLX5)
- Thermoplasma volcanium (strain ATCC 51530 / DSM 4299 / JCM 9571 / NBRC 15438 / GSS1): hisS, Histidine--tRNA ligase (Q97CE6)
- Thermosipho africanus (strain TCF52B): hisS, Histidine--tRNA ligase (B7IHK5; by sequence model)
- Thermosipho melanesiensis (strain DSM 12029 / CIP 104789 / BI429): hisS, Histidine--tRNA ligase (A6LL06; by sequence model)
- Thermosynechococcus vestitus (strain NIES-2133 / IAM M-273 / BP-1): hisS, Histidine--tRNA ligase (Q8DHP7; by sequence model)
- Thermotoga maritima (strain ATCC 43589 / DSM 3109 / JCM 10099 / NBRC 100826 / MSB8): hisS, Histidine--tRNA ligase (Q9X0H5)
- Thermotoga petrophila (strain ATCC BAA-488 / DSM 13995 / JCM 10881 / RKU-1): hisS, Histidine--tRNA ligase (A5IN85; by sequence model)
- Thermotoga sp. (strain RQ2): hisS, Histidine--tRNA ligase (B1L829; by sequence model)
- Thermus thermophilus (strain ATCC 27634 / DSM 579 / HB8): hisS, Histidine--tRNA ligase (P56194)
- Thermus thermophilus (strain ATCC BAA-163 / DSM 7039 / HB27): hisS, Histidine--tRNA ligase (P62374; by sequence model)
- Thioalkalivibrio sulfidiphilus (strain HL-EbGR7): hisS, Histidine--tRNA ligase (B8GTN4; by sequence model)
- Thiobacillus denitrificans (strain ATCC 25259 / T1): hisS, Histidine--tRNA ligase (Q3SL69; by sequence model)
- Tolumonas auensis (strain DSM 9187 / NBRC 110442 / TA 4): hisS, Histidine--tRNA ligase (C4LC38; by sequence model)
- Treponema denticola (strain ATCC 35405 / DSM 14222 / CIP 103919 / JCM 8153 / KCTC 15104): hisS, Histidine--tRNA ligase (P60920; by sequence model)
- Treponema pallidum (strain DSM 117211 / Nichols): hisS, Histidine--tRNA ligase (O83647)
- Treponema pallidum subsp. pallidum (strain SS14): hisS, Histidine--tRNA ligase (B2S3N0; by sequence model)
- Trichlorobacter lovleyi (strain ATCC BAA-1151 / DSM 17278 / SZ) (Geobacter lovleyi): hisS, Histidine--tRNA ligase (B3EB83; by sequence model)
- Trichormus variabilis (strain ATCC 29413 / PCC 7937) (Anabaena variabilis): hisS, Histidine--tRNA ligase (Q3MAV8; by sequence model)
- Tropheryma whipplei (strain TW08/27) (Whipple's bacillus): hisS, Probable histidine--tRNA ligase (Q83H72)
- Tropheryma whipplei (strain Twist) (Whipple's bacillus): hisS, Probable histidine--tRNA ligase (Q83FF5)
- Ureaplasma parvum serovar 3 (strain ATCC 27815 / 27 / NCTC 11736): hisS, Histidine--tRNA ligase (B1AIS5; by sequence model)
- Ureaplasma parvum serovar 3 (strain ATCC 700970): hisS, Histidine--tRNA ligase (Q9PQK6; by sequence model)
- Ureaplasma urealyticum serovar 10 (strain ATCC 33699 / Western): hisS, Histidine--tRNA ligase (B5ZB96; by sequence model)
- Vairimorpha ceranae (strain BRL01) (Microsporidian parasite) (Nosema ceranae): NCER_101238, Probable histidine--tRNA ligase, cytoplasmic (C4V9J0)
- Vesicomyosocius okutanii subsp. Calyptogena okutanii (strain HA): hisS, Histidine--tRNA ligase (A5CWE8; by sequence model)
- Vibrio atlanticus (strain LGP32) (Vibrio splendidus (strain Mel32)): hisS, Histidine--tRNA ligase (B7VJT9; by sequence model)
- Vibrio campbellii (strain ATCC BAA-1116): hisS, Histidine--tRNA ligase (A7MZE2; by sequence model)
- Vibrio cholerae serotype O1 (strain ATCC 39315 / El Tor Inaba N16961): hisS, Histidine--tRNA ligase (Q9KTX0; by sequence model)
- Vibrio cholerae serotype O1 (strain ATCC 39541 / Classical Ogawa 395 / O395): hisS, Histidine--tRNA ligase (A5F3G1; by sequence model)
- Vibrio cholerae serotype O1 (strain M66-2): hisS, Histidine--tRNA ligase (C3LT13; by sequence model)
- Vibrio parahaemolyticus serotype O3:K6 (strain RIMD 2210633): hisS, Histidine--tRNA ligase (Q87S15; by sequence model)
- Vibrio vulnificus (strain CMCP6): hisS, Histidine--tRNA ligase (Q8DEZ9; by sequence model)
- Vibrio vulnificus (strain YJ016): hisS, Histidine--tRNA ligase (Q7MNF0; by sequence model)
- Wigglesworthia glossinidia brevipalpis: hisS, Histidine--tRNA ligase (Q8D1Y2; by sequence model)
- Wolbachia pipientis subsp. Culex pipiens (strain wPip): hisS, Histidine--tRNA ligase (B3CLR6; by sequence model)
- Wolbachia pipientis wMel: hisS, Histidine--tRNA ligase (P62351; by sequence model)
- Wolbachia sp. subsp. Brugia malayi (strain TRS): hisS, Histidine--tRNA ligase (Q5GSM4; by sequence model)
- Wolbachia sp. subsp. Drosophila simulans (strain wRi): hisS, Histidine--tRNA ligase (C0R4G6; by sequence model)
- Wolinella succinogenes (strain ATCC 29543 / DSM 1740 / CCUG 13145 / JCM 31913 / LMG 7466 / NCTC 11488 / FDC 602W) (Vibrio succinogenes): hisS, Histidine--tRNA ligase (Q7M8S6; by sequence model)
- Xanthomonas campestris pv. campestris (strain 8004): hisS, Histidine--tRNA ligase (Q4UU37; by sequence model)
- Xanthomonas campestris pv. campestris (strain ATCC 33913 / DSM 3586 / NCPPB 528 / LMG 568 / P 25): hisS, Histidine--tRNA ligase (Q8P9P5)
- Xanthomonas citri pv. citri (strain 306): hisS, Histidine--tRNA ligase (Q8PLH2)
- Xanthomonas euvesicatoria pv. vesicatoria (strain 85-10) (Xanthomonas campestris pv. vesicatoria): hisS, Histidine--tRNA ligase (Q3BUG0; by sequence model)
- Xanthomonas oryzae pv. oryzae (strain KACC10331 / KXO85): hisS, Histidine--tRNA ligase (Q5H0L6; by sequence model)
- Xanthomonas oryzae pv. oryzae (strain MAFF 311018): hisS, Histidine--tRNA ligase (Q2P3K8; by sequence model)
- Xanthomonas oryzae pv. oryzae (strain PXO99A): hisS, Histidine--tRNA ligase (B2SKP3; by sequence model)
- Xylella fastidiosa (strain 9a5c): hisS, Histidine--tRNA ligase (Q9PBC2)
- Xylella fastidiosa (strain M12): hisS, Histidine--tRNA ligase (B0U3B6; by sequence model)
- Xylella fastidiosa (strain M23): hisS, Histidine--tRNA ligase (B2I5Y4; by sequence model)
- Xylella fastidiosa (strain Temecula1 / ATCC 700964): hisS, Histidine--tRNA ligase (Q87C26)
- Yersinia enterocolitica serotype O:8 / biotype 1B (strain NCTC 13174 / 8081): hisS, Histidine--tRNA ligase (A1JKS3; by sequence model)
- Yersinia pestis: hisS, Histidine--tRNA ligase (Q8ZCT6; by sequence model)
- Yersinia pestis (strain Pestoides F): hisS, Histidine--tRNA ligase (A4TMT6; by sequence model)
- Yersinia pestis bv. Antiqua (strain Angola): hisS, Histidine--tRNA ligase (A9R801; by sequence model)
- Yersinia pestis bv. Antiqua (strain Antiqua): hisS, Histidine--tRNA ligase (Q1C5I9; by sequence model)
- Yersinia pestis bv. Antiqua (strain Nepal516): hisS, Histidine--tRNA ligase (Q1CK90; by sequence model)
- Yersinia pseudotuberculosis serotype I (strain IP32953): hisS, Histidine--tRNA ligase (Q668A0; by sequence model)
- Yersinia pseudotuberculosis serotype IB (strain PB1/+): hisS, Histidine--tRNA ligase (B2K9P9; by sequence model)
- Yersinia pseudotuberculosis serotype O:1b (strain IP 31758): hisS, Histidine--tRNA ligase (A7FFZ0; by sequence model)
- Yersinia pseudotuberculosis serotype O:3 (strain YPIII): hisS, Histidine--tRNA ligase (B1JS06; by sequence model)

Literature: PMID:29235198, PMID:6035970, PMID:10966471, PMID:21464306
